MNXR95058: 5alpha-Dihydrotestosterone sulfotransferase

Reaction: adenosine 3',5'-bisphosphate (MNXM1103458) + H(+) (MNXM1) + 5alpha-dihydrotestosterone sulfate (MNXM726151) = 3'-phosphoadenylyl sulfate (MNXM1104555) + 17beta-hydroxy-5alpha-androstan-3-one (MNXM730284)
Mass and charge balanced.
Compounds:
- adenosine 3',5'-bisphosphate (MNXM1103458; chebi:58343), C10H11N5O10P2, charge -4, SMILES NC1=NC=NC2=C1N=CN2[C@@H]1O[C@H](COP(=O)([O-])[O-])[C@@H](OP(=O)([O-])[O-])[C@H]1O
- H(+) (MNXM1; mnx:PROTON), H, charge 1, SMILES [H+]
- 5alpha-dihydrotestosterone sulfate (MNXM726151; chebi:136982), C19H29O5S, charge -1, SMILES C[C@]12CCC(=O)C[C@@H]1CC[C@@H]1[C@@H]2CC[C@]2(C)[C@@H](OS(=O)(=O)[O-])CC[C@@H]12
- 3'-phosphoadenylyl sulfate (MNXM1104555; chebi:58339), C10H11N5O13P2S, charge -4, SMILES NC1=NC=NC2=C1N=CN2[C@@H]1O[C@H](COP(=O)([O-])OS(=O)(=O)[O-])[C@@H](OP(=O)([O-])[O-])[C@H]1O
- 17beta-hydroxy-5alpha-androstan-3-one (MNXM730284; chebi:16330), C19H30O2, charge 0, SMILES C[C@]12CCC(=O)C[C@@H]1CC[C@@H]1[C@@H]2CC[C@]2(C)[C@@H](O)CC[C@@H]12

The same reaction in each source database:
- BiGG 5ADTSTSTERONESULT (5alpha-Dihydrotestosterone sulfotransferase): H+ + Adenosine 3',5'-bisphosphate + 5alpha-Dihydrotestosterone sulfate = 3'-Phosphoadenylyl sulfate + 5alpha-Dihydrotestosterone
- VMH 5ADTSTSTERONESULT: Phosphoadenosine phosphosulfate + 17beta-hydroxy-5alpha-androstan-3-one => h + adenosine 3,5-bismonophosphate(4-) + 5alpha-Dihydrotestosterone sulfate
